Possible Homo sapiens genes, matched automatically to the figure's text: MIR30A, IGFBP1, IGF1, IGF2, IGFBP3, INSR, GRB2, IRS4, IRS1, IRS2, PDK1, ELF3, RUNX2, BAD, MTOR, ELK1
Possible Mus musculus genes, matched automatically to the figure's text: Mir30a, Igfbp1, Igf1, Igf2, Igfbp3, Insr, Grb2, Irs4, Irs1, Irs3, Irs2, ras, Pdk1, Elf3, Runx2, Bad, Bc1, Mtor, Myc

Caption: Several proteins in the IGF signaling pathway such as IGF1, IGF2, IGF-1R, and IGFBPs are regulated by miRNAs. Through modulation of these proteins, miRNAs can affect several cellular processes such as apoptosis, autophagy, protein synthesis, response to oxidative stress, and cell migration.
Paper: The Interplay Between Non-coding RNAs and Insulin-Like Growth Factor Signaling in the Pathogenesis of Neoplasia. Soudeh Ghafouri-Fard, et al. Front Cell Dev Biol. 2021;9:634512. PMC7985092, F2
Pathway figure: Several proteins in the IGF signaling pathway such as IGF1, IGF2, IGF-1R, and IGFBPs are regulated by miRNAs
